ADM2: pathway-derived functional interactions
Reactome functional interaction network. Organism: Homo sapiens.

ADM2 is acted on by [catalysis, same complex, shared input] GNAS, GNB1, GNG2.
ADM2 is acted on by [catalysis, shared input] ADORA2B.
ADM2 is functionally linked, without direction, to [same complex, shared input] CALCRL, RAMP2, RAMP3.